# FabR regulon

Organism: Idiomarina baltica OS145
Source: RegPrecise 3
Regulator type: Transcription factor
Regulation mode: repressor
Size: 3 genes in 3 operons
Method: comparative genomics reconstruction; positions are relative to the first gene's start codon

Regulated operons:
- OLE1. Site: AGCGTACAAGTGTTAGCT at -80 (score 6.1). Genes: OLE1 (OS145_02090): Fatty acid desaturase (EC 1.14.19.1).
- fabR. Site: AGCTAACACTTGTACGCT at -104 (score 6.1). Genes: fabR (OS145_02095): Unsaturated fatty acid biosythesis repressor FabR, TetR family.
- psrA. Site: AGCGAACACTTGATCGCT at -69 (score 5.4). Genes: psrA (OS145_12684): Predicted transcriptional regulator for fatty acid degradation PsrA, TetR family.

Biological process: Fatty acid biosynthesis
Effector: Unsaturated acyl-ACP; Unsaturated acyl-CoA
Regulator family: TetR
Regulator locus tag: OS145_02095
Regulog: FabR - Alteromonadales
